A compound

## Properties
- Formula: C22H30O4
- Exact mass: 358.2144
- Mol weight: 358.4712

The compound described above: 3-Methoxy-16-methylestra-1,3,5(10)-triene-16beta,17beta-diol 17-acetate
KEGG compound C14974

## Cross-references
- PubChem: 17395972
- ChEBI: 79498
- NIKKAJI: J2.791.423C
